# mitogen-activated protein kinase kinase kinase 3
Class: enzyme
Family: STE11 family
Genes: human MAP3K3; mouse Map3k3; rat Map3k3

Ligands:
compound 5n [PMID: 20483621] (inhibitor, inhibition; human; PMID 20483621)